Interleukin-6 induces drug resistance in renal cell carcinoma
Interleukin-6 induces drug resistance in renal cell carcinoma. Kei Ishibashi, et al. Fukushima J Med Sci. 2018;64(3):103-110. PMC6305783, Fig

IL-6 mediated drug resistance in RCC cells. Following anti-RCC drug stimulation, IL-6 is secreted by RCC cells. It then binds IL-6 receptor and results in activation of the JAK/STAT3 signaling pathway, leading to the transcription of STAT3 target genes, i.e. VEGF or SOCS3. SOCS3 suppresses STAT1 activation. STAT3 and NF-κB interact at multiple levels, and promote inflammation, increasing tumor cell proliferation and survival as well as tumor angiogenesis and metastasis. IL-6 can also activate the AKT/mTOR pathways.

Possible Homo sapiens genes, matched automatically to the figure's text: STAT1, STAT6, IFNA1, STAT4, JAK2, JAK1, IL6, JAK3, RELB, NFKB2, TYK2, CISH, SOCS3, STAT2, STAT3, VEGFA, STAT5A, STAT5B, VEGFC, NFKB1, RELA, REL, VEGFD, PGF, VEGFB
